CPD-557 (cpd24580) in ModelSEED biochemistry

formula C21H33N9O14P2R2, charge 0; SMILES *[NH2+][C@@H](CCC[NH+]=C(N)NC1O[C@H](COP(=O)([O-])OP(=O)([O-])OC[C@H]2O[C@@H](n3cnc4c(N)ncnc43)[C@H](O)[C@@H]2O)[C@@H](O)[C@H]1O)C(*)=O

Synonyms: N(omega)-(ADP-D-ribosyl)-L-arginine residue; N2-(ADP-D-ribosyl)-L-arginine; a protein-Nomega-(ADP-D-ribosyl)-L-arginine

MetaCyc CPD-557; ChEBI 142554

Formed in:
- L-Arginine + NAD-P-OR-NOP <=> Nicotinamide + CPD-557 (rxn17621, EC 2.4.2.31)
- NAD + Protein-L-Arginines <=> H+ + Nicotinamide + CPD-557 (rxn40846, EC 2.4.2.31)
Consumed in:
- H2O + CPD-557 <=> ADPribose + Protein-L-Arginines (rxn19076, EC 3.2.2.19)